aristolochic acid I (part 4 of 4)
Homo sapiens, Comparative Toxicogenomics Database, MeSH C000228

- [aristolochic acid I affects cellular metabolic process] which results in increased abundance of AM 251, in Kidney, Cell Line (PMID 33212167)
- [aristolochic acid I affects cellular metabolic process] which results in increased abundance of amfonelic acid, in Kidney, Cell Line (PMID 33212167)
- [aristolochic acid I affects cellular metabolic process] which results in increased abundance of Aristolochic Acids, in Kidney, Cell Line (PMID 33212167)
- [aristolochic acid I affects cellular metabolic process] which results in increased abundance of Aspartic Acid, in Kidney, Cell Line (PMID 33212167)
- [aristolochic acid I affects cellular metabolic process] which results in increased abundance of benzofuran, in Kidney, Cell Line (PMID 33212167)
- [aristolochic acid I affects cellular metabolic process] which results in increased abundance of Betaine, in Kidney, Cell Line (PMID 33212167)
- [aristolochic acid I affects cellular metabolic process] which results in increased abundance of Cephapirin, in Kidney, Cell Line (PMID 33212167)
- [aristolochic acid I affects cellular metabolic process] which results in increased abundance of citiolone, in Kidney, Cell Line (PMID 33212167)
- [aristolochic acid I affects cellular metabolic process] which results in increased abundance of Citric Acid, in Kidney, Cell Line (PMID 33212167)
- [aristolochic acid I affects cellular metabolic process] which results in increased abundance of diphenyl sulfoxide, in Kidney, Cell Line (PMID 33212167)
- [aristolochic acid I affects cellular metabolic process] which results in increased abundance of fengabine, in Kidney, Cell Line (PMID 33212167)
- [aristolochic acid I affects cellular metabolic process] which results in increased abundance of Glucose, in Kidney, Cell Line (PMID 33212167)
- [aristolochic acid I affects cellular metabolic process] which results in increased abundance of glutaric acid, in Kidney, Cell Line (PMID 33212167)
- [aristolochic acid I affects cellular metabolic process] which results in increased abundance of glybuzole, in Kidney, Cell Line (PMID 33212167)
- [aristolochic acid I affects cellular metabolic process] which results in increased abundance of glycoursodeoxycholic acid, in Kidney, Cell Line (PMID 33212167)
- [aristolochic acid I affects cellular metabolic process] which results in increased abundance of hexitol, in Kidney, Cell Line (PMID 33212167)
- [aristolochic acid I affects cellular metabolic process] which results in increased abundance of Hexoses, in Kidney, Cell Line (PMID 33212167)
- [aristolochic acid I affects cellular metabolic process] which results in increased abundance of Hymecromone, in Kidney, Cell Line (PMID 33212167)
- [aristolochic acid I affects cellular metabolic process] which results in increased abundance of indole, in Kidney, Cell Line (PMID 33212167)
- [aristolochic acid I affects cellular metabolic process] which results in increased abundance of indoleacetic acid, in Kidney, Cell Line (PMID 33212167)
- [aristolochic acid I affects cellular metabolic process] which results in increased abundance of isopimpinellin, in Kidney, Cell Line (PMID 33212167)
- [aristolochic acid I affects cellular metabolic process] which results in increased abundance of Maltose, in Kidney, Cell Line (PMID 33212167)
- [aristolochic acid I affects cellular metabolic process] which results in increased abundance of maltotetraose, in Kidney, Cell Line (PMID 33212167)
- [aristolochic acid I affects cellular metabolic process] which results in increased abundance of Mannitol, in Kidney, Cell Line (PMID 33212167)
- [aristolochic acid I affects cellular metabolic process] which results in increased abundance of Methionine, in Kidney, Cell Line (PMID 33212167)
- [aristolochic acid I affects cellular metabolic process] which results in increased abundance of Mupirocin, in Kidney, Cell Line (PMID 33212167)
- [aristolochic acid I affects cellular metabolic process] which results in increased abundance of N-Acetylneuraminic Acid, in Kidney, Cell Line (PMID 33212167)
- [aristolochic acid I affects cellular metabolic process] which results in increased abundance of N,N-dimethylarginine, in Kidney, Cell Line (PMID 33212167)
- [aristolochic acid I affects cellular metabolic process] which results in increased abundance of Oxyquinoline, in Kidney, Cell Line (PMID 33212167)
- [aristolochic acid I affects cellular metabolic process] which results in increased abundance of Pantothenic Acid, in Kidney, Cell Line (PMID 33212167)
- [aristolochic acid I affects cellular metabolic process] which results in increased abundance of PD 123319, in Kidney, Cell Line (PMID 33212167)
- [aristolochic acid I affects cellular metabolic process] which results in increased abundance of Phenolsulfonphthalein, in Kidney, Cell Line (PMID 33212167)
- [aristolochic acid I affects cellular metabolic process] which results in increased abundance of Phosphatidylcholines, in Kidney, Cell Line (PMID 33212167)
- [aristolochic acid I affects cellular metabolic process] which results in increased abundance of Phosphatidylethanolamines, in Kidney, Cell Line (PMID 33212167)
- [aristolochic acid I affects cellular metabolic process] which results in increased abundance of phosphopantothenic acid, in Kidney, Cell Line (PMID 33212167)
- [aristolochic acid I affects cellular metabolic process] which results in increased abundance of pipecolic acid, in Kidney, Cell Line (PMID 33212167)
- [aristolochic acid I affects cellular metabolic process] which results in increased abundance of prolinamide, in Kidney, Cell Line (PMID 33212167)
- [aristolochic acid I affects cellular metabolic process] which results in increased abundance of prostaglandin A1 metabolite, in Kidney, Cell Line (PMID 33212167)
- [aristolochic acid I affects cellular metabolic process] which results in increased abundance of Pyridoxine, in Kidney, Cell Line (PMID 33212167)
- [aristolochic acid I affects cellular metabolic process] which results in increased abundance of Pyrogallol, in Kidney, Cell Line (PMID 33212167)
- [aristolochic acid I affects cellular metabolic process] which results in increased abundance of sulofenur, in Kidney, Cell Line (PMID 33212167)
- [aristolochic acid I affects cellular metabolic process] which results in increased abundance of Taurochenodeoxycholic Acid, in Kidney, Cell Line (PMID 33212167)
- [aristolochic acid I affects cellular metabolic process] which results in increased abundance of Taurolithocholic Acid, in Kidney, Cell Line (PMID 33212167)
- [aristolochic acid I affects cellular metabolic process] which results in increased abundance of tautomycin, in Kidney, Cell Line (PMID 33212167)
- [aristolochic acid I affects cellular metabolic process] which results in increased abundance of Threonine, in Kidney, Cell Line (PMID 33212167)
- [aristolochic acid I affects cellular metabolic process] which results in increased abundance of toborinone, in Kidney, Cell Line (PMID 33212167)
- [aristolochic acid I affects cellular metabolic process] which results in increased abundance of tridiphane, in Kidney, Cell Line (PMID 33212167)
- [aristolochic acid I affects cellular metabolic process] which results in increased abundance of voglibose, in Kidney, Cell Line (PMID 33212167)
- aristolochic acid I results in decreased cellular metabolic process, in Kidney Tubules, Proximal, Cell Line, Transformed (PMID 31048001)
- aristolochic acid I results in decreased cellular metabolic process, in Urinary Bladder, Cell Line, Tumor (PMID 33938965)
- aristolochic acid I results in decreased cellular metabolic process, in Kidney, Cell Line, Transformed (PMID 39547317)
- benzyloxycarbonylvalyl-alanyl-aspartyl fluoromethyl ketone inhibits the reaction [aristolochic acid I results in decreased cellular metabolic process], in Urinary Bladder, Cell Line, Tumor (PMID 33938965)
- Dicumarol promotes the reaction [aristolochic acid I results in decreased cellular metabolic process], in Urinary Bladder, Cell Line, Tumor (PMID 33938965)
- epacadostat inhibits the reaction [aristolochic acid I results in decreased cellular metabolic process], in Kidney, Cell Line, Transformed (PMID 39547317)
- pifithrin inhibits the reaction [aristolochic acid I results in decreased cellular metabolic process], in Urinary Bladder, Cell Line, Tumor (PMID 33938965)
- 5-methoxy-1,2-dimethyl-3-((4-nitrophenoxy)methyl)indole-4,7-dione inhibits the reaction [[aristolochic acid I results in increased cellular response to DNA damage stimulus] which results in increased abundance of 7-(deoxyadenosin-N(6)-yl)aristolactam I analog], in Urinary Bladder, Cell Line, Tumor (PMID 33938965)
- alpha-naphthoflavone inhibits the reaction [[aristolochic acid I results in increased cellular response to DNA damage stimulus] which results in increased abundance of 7-(deoxyadenosin-N(6)-yl)aristolactam I analog], in Urinary Bladder, Cell Line, Tumor (PMID 33938965)
- aristolochic acid I results in increased cellular response to DNA damage stimulus, in Kidney Tubules, Epithelial Cells, Cell Line, Transformed (PMID 30940547)
- aristolochic acid I results in increased cellular response to DNA damage stimulus, in HEK293 Cells (PMID 30940547)
- aristolochic acid I results in increased cellular response to DNA damage stimulus, in Kidney, Cells, Cultured (PMID 30940547)
- aristolochic acid I results in increased cellular response to DNA damage stimulus, in Urinary Bladder, Cell Line, Tumor (PMID 33938965)
- [aristolochic acid I results in increased cellular response to DNA damage stimulus] which results in increased abundance of 7-(deoxyadenosin-N(6)-yl)aristolactam I analog, in Urinary Bladder, Cell Line, Tumor (PMID 33938965)
- Dicumarol promotes the reaction [[aristolochic acid I results in increased cellular response to DNA damage stimulus] which results in increased abundance of 7-(deoxyadenosin-N(6)-yl)aristolactam I analog], in Urinary Bladder, Cell Line, Tumor (PMID 33938965)
- pifithrin promotes the reaction [[aristolochic acid I results in increased cellular response to DNA damage stimulus] which results in increased abundance of 7-(deoxyadenosin-N(6)-yl)aristolactam I analog], in Urinary Bladder, Cell Line, Tumor (PMID 33938965)
- [aristolochic acid I co-treated with aristolochic acid II] affects cell volume homeostasis, in Kidney Tubules, Proximal, Cell Line, Transformed (PMID 25663515)
- aristolochic acid I results in increased cysteine-type endopeptidase activity involved in apoptotic process, in Urinary Bladder, Cell Line, Tumor (PMID 33938965)
- benzyloxycarbonylvalyl-alanyl-aspartyl fluoromethyl ketone inhibits the reaction [aristolochic acid I results in increased cysteine-type endopeptidase activity involved in apoptotic process], in Urinary Bladder, Cell Line, Tumor (PMID 33938965)
- pifithrin inhibits the reaction [aristolochic acid I results in increased cysteine-type endopeptidase activity involved in apoptotic process], in Urinary Bladder, Cell Line, Tumor (PMID 33938965)
- aristolochic acid I metabolite results in increased DNA modification, in Skin, Fibroblasts, Cell Line (PMID 27207664)
- aristolochic acid I metabolite results in increased DNA modification, in Kidney Tubules, Proximal, Cell Line (PMID 27207664)
- aristolochic acid I results in increased DNA modification, in Skin, Fibroblasts, Cell Line (PMID 27207664)
- aristolochic acid I results in increased DNA modification, in Kidney Tubules, Proximal, Cell Line (PMID 27207664)
- PAPSS2 mRNA promotes the reaction [aristolochic acid I metabolite results in increased DNA modification], in Skin, Fibroblasts, Cell Line (PMID 27207664)
- PAPSS2 mRNA promotes the reaction [aristolochic acid I results in increased DNA modification], in Skin, Fibroblasts, Cell Line (PMID 27207664)
- PAPSS2 mRNA promotes the reaction [aristolochic acid I results in increased DNA modification], in Kidney Tubules, Proximal, Cell Line (PMID 27207664)
- Pentachlorophenol inhibits the reaction [aristolochic acid I metabolite results in increased DNA modification], in Kidney Tubules, Proximal, Cell Line (PMID 27207664)
- Pentachlorophenol inhibits the reaction [aristolochic acid I results in increased DNA modification], in Kidney Tubules, Proximal, Cell Line (PMID 27207664)
- POR mRNA promotes the reaction [aristolochic acid I results in increased DNA modification], in Skin, Fibroblasts, Cell Line (PMID 27207664)
- SULT1A1 mRNA promotes the reaction [aristolochic acid I metabolite results in increased DNA modification], in Skin, Fibroblasts, Cell Line (PMID 27207664)
- SULT1A1 mRNA promotes the reaction [aristolochic acid I results in increased DNA modification], in Skin, Fibroblasts, Cell Line (PMID 27207664)
- SULT1A1 mRNA promotes the reaction [aristolochic acid I results in increased DNA modification], in Kidney Tubules, Proximal, Cell Line (PMID 27207664)
- XDH mRNA inhibits the reaction [aristolochic acid I results in increased DNA modification], in Skin, Fibroblasts, Cell Line (PMID 27207664)
- aristolochic acid I results in increased extracellular microvesicle biogenesis, in THP-1 Cells, Macrophages (PMID 34677723)
- [aristolochic acid I results in increased extracellular microvesicle biogenesis] which results in increased expression of ARF6 protein, in THP-1 Cells, Macrophages, Extracellular Vesicles (PMID 34677723)
- [aristolochic acid I results in increased extracellular microvesicle biogenesis] which results in increased expression of CD63 protein, in THP-1 Cells, Macrophages, Extracellular Vesicles (PMID 34677723)
- [aristolochic acid I results in increased extracellular microvesicle biogenesis] which results in increased expression of TSG101 protein, in THP-1 Cells, Macrophages, Extracellular Vesicles (PMID 34677723)
- [aristolochic acid I results in increased extracellular microvesicle biogenesis] which results in increased susceptibility to aristolochic acid I, in Kidney Tubules, Epithelial Cells, Cell Line, Transformed (PMID 34677723)
- [[aristolochic acid I results in increased extracellular microvesicle biogenesis] which results in increased susceptibility to aristolochic acid I] which results in increased expression of CASP3 protein modified form, in Kidney Tubules, Epithelial Cells, Cell Line, Transformed (PMID 34677723)
- [[aristolochic acid I results in increased extracellular microvesicle biogenesis] which results in increased susceptibility to aristolochic acid I] which results in increased expression of HAVCR1 protein, in Kidney Tubules, Epithelial Cells, Cell Line, Transformed (PMID 34677723)
- [[aristolochic acid I results in increased extracellular microvesicle biogenesis] which results in increased susceptibility to aristolochic acid I] which results in increased expression of NOX4 protein, in Kidney Tubules, Epithelial Cells, Cell Line, Transformed (PMID 34677723)
- [[aristolochic acid I results in increased extracellular microvesicle biogenesis] which results in increased susceptibility to aristolochic acid I] which results in increased positive regulation of apoptotic process, in Kidney Tubules, Epithelial Cells, Cell Line, Transformed (PMID 34677723)
- aristolochic acid I inhibits the reaction [tcdA protein, Clostridium difficile results in decreased filamentous actin], in Colon, Cell Line, Tumor (PMID 18381687)
- aristolochic acid I results in increased GTP biosynthetic process, in Kidney Cortex, Kidney Tubules, Proximal, Epithelial Cells, Cell Line (PMID 38428544)
- 1,2-bis(2-aminophenoxy)ethane N,N,N',N'-tetraacetic acid acetoxymethyl ester inhibits the reaction [[aristolochic acid I co-treated with aristolochic acid II] results in increased negative regulation of cell population proliferation], in Endothelial Cells, Hybrid Cells (PMID 32119997)
- 2-aminoethoxydiphenyl borate inhibits the reaction [[aristolochic acid I co-treated with aristolochic acid II] results in increased negative regulation of cell population proliferation], in Endothelial Cells, Hybrid Cells (PMID 32119997)
- Acetylcysteine inhibits the reaction [[aristolochic acid I co-treated with aristolochic acid II] results in increased negative regulation of cell population proliferation], in Endothelial Cells, Hybrid Cells (PMID 32119997)
- AICA ribonucleotide inhibits the reaction [[aristolochic acid I co-treated with aristolochic acid II] results in increased negative regulation of cell population proliferation], in Endothelial Cells, Hybrid Cells (PMID 32119997)
- [aristolochic acid I co-treated with aristolochic acid II] results in increased negative regulation of cell population proliferation, in Endothelial Cells, Hybrid Cells (PMID 32119997)
- aristolochic acid I results in increased negative regulation of glutathione biosynthetic process, in Kidney Cortex, Kidney Tubules, Proximal, Epithelial Cells, Cell Line (PMID 38428544)
- aristolochic acid I results in increased negative regulation of mitochondrial membrane potential, in Kidney Cortex, Kidney Tubules, Proximal, Epithelial Cells, Cell Line (PMID 38428544)
- [[[aristolochic acid I results in increased positive regulation of secretion by cell] which results in increased secretion of Biological Factors] which results in increased susceptibility to aristolochic acid I] which results in increased positive regulation of apoptotic process, in Kidney Tubules, Epithelial Cells, Cell Line, Transformed (PMID 34677723)
- aristolochic acid I results in increased positive regulation of ATP biosynthetic process, in Kidney Cortex, Kidney Tubules, Proximal, Epithelial Cells, Cell Line (PMID 38428544)
- aristolochic acid I metabolite results in increased positive regulation of cell death, in Kidney Tubules, Proximal, Cell Line (PMID 27207664)
- [aristolochic acid I metabolite results in increased positive regulation of cell death] which results in decreased abundance of Adenosine Triphosphate, in Kidney Tubules, Proximal, Cell Line (PMID 27207664)
- aristolochic acid I results in increased positive regulation of cell death, in Kidney Tubules, Proximal, Cell Line (PMID 27207664)
- [aristolochic acid I results in increased positive regulation of cell death] which results in decreased abundance of Adenosine Triphosphate, in Kidney Tubules, Proximal, Cell Line (PMID 27207664)
- Pentachlorophenol inhibits the reaction [aristolochic acid I metabolite results in increased positive regulation of cell death], in Kidney Tubules, Proximal, Cell Line (PMID 27207664)
- Pentachlorophenol inhibits the reaction [[aristolochic acid I metabolite results in increased positive regulation of cell death] which results in decreased abundance of Adenosine Triphosphate], in Kidney Tubules, Proximal, Cell Line (PMID 27207664)
- Pentachlorophenol inhibits the reaction [aristolochic acid I results in increased positive regulation of cell death], in Kidney Tubules, Proximal, Cell Line (PMID 27207664)
- Pentachlorophenol inhibits the reaction [[aristolochic acid I results in increased positive regulation of cell death] which results in decreased abundance of Adenosine Triphosphate], in Kidney Tubules, Proximal, Cell Line (PMID 27207664)
- aristolochic acid I results in increased positive regulation of cell migration, in Hep G2 Cells (PMID 32898628)
- aristolochic acid I results in increased positive regulation of cell population proliferation, in Hep G2 Cells (PMID 32898628)
- AICA ribonucleotide inhibits the reaction [[aristolochic acid I co-treated with aristolochic acid II] results in increased positive regulation of cytosolic calcium ion concentration], in Endothelial Cells, Hybrid Cells (PMID 32119997)
- [aristolochic acid I co-treated with aristolochic acid II] results in increased positive regulation of cytosolic calcium ion concentration, in Endothelial Cells, Hybrid Cells (PMID 32119997)
- aristolochic acid I results in increased positive regulation of epithelial to mesenchymal transition, in Hep G2 Cells (PMID 32898628)
- Acetylcysteine promotes the reaction [[aristolochic acid I co-treated with aristolochic acid II] results in increased positive regulation of reactive oxygen species biosynthetic process], in Endothelial Cells, Hybrid Cells (PMID 32119997)
- [aristolochic acid I co-treated with aristolochic acid II] results in increased positive regulation of reactive oxygen species biosynthetic process, in Endothelial Cells, Hybrid Cells (PMID 32119997)
- aristolochic acid I results in increased positive regulation of secretion by cell, in THP-1 Cells (PMID 34677723)
- [aristolochic acid I results in increased positive regulation of secretion by cell] which results in increased secretion of Biological Factors, in THP-1 Cells (PMID 34677723)
- [[aristolochic acid I results in increased positive regulation of secretion by cell] which results in increased secretion of Biological Factors] which results in increased susceptibility to aristolochic acid I, in Kidney Tubules, Epithelial Cells, Cell Line, Transformed (PMID 34677723)
- [[[aristolochic acid I results in increased positive regulation of secretion by cell] which results in increased secretion of Biological Factors] which results in increased susceptibility to aristolochic acid I] which results in increased expression of CASP3 protein modified form, in Kidney Tubules, Epithelial Cells, Cell Line, Transformed (PMID 34677723)
- [[[aristolochic acid I results in increased positive regulation of secretion by cell] which results in increased secretion of Biological Factors] which results in increased susceptibility to aristolochic acid I] which results in increased expression of HAVCR1 protein, in Kidney Tubules, Epithelial Cells, Cell Line, Transformed (PMID 34677723)
- [[[aristolochic acid I results in increased positive regulation of secretion by cell] which results in increased secretion of Biological Factors] which results in increased susceptibility to aristolochic acid I] which results in increased expression of NOX4 protein, in Kidney Tubules, Epithelial Cells, Cell Line, Transformed (PMID 34677723)
- Acetylcysteine inhibits the reaction [[aristolochic acid I co-treated with aristolochic acid II] results in increased positive regulation of superoxide dismutase activity], in Endothelial Cells, Hybrid Cells (PMID 32119997)
- [aristolochic acid I co-treated with aristolochic acid II] results in increased positive regulation of superoxide dismutase activity, in Endothelial Cells, Hybrid Cells (PMID 32119997)
- aristolochic acid I affects regulation of mitochondrial membrane potential, in Hep G2 Cells, Mitochondria (PMID 39426658)
- Ru265 inhibits the reaction [aristolochic acid I affects regulation of mitochondrial membrane potential], in Hep G2 Cells, Mitochondria (PMID 39426658)
- aristolochic acid I inhibits the reaction [SLIT2 protein results in increased tube formation], in Human Umbilical Vein Endothelial Cells (PMID 30381256)
- NCK1 protein inhibits the reaction [aristolochic acid I inhibits the reaction [SLIT2 protein results in increased tube formation]], in Human Umbilical Vein Endothelial Cells (PMID 30381256)
- aristolochic acid I results in increased UTP biosynthetic process, in Kidney Cortex, Kidney Tubules, Proximal, Epithelial Cells, Cell Line (PMID 38428544)
- AG 1879 inhibits the reaction [aristolochic acid I results in increased wound healing, spreading of cells], in Hep G2 Cells (PMID 39426658)
- aristolochic acid I inhibits the reaction [SLIT2 protein results in increased wound healing, spreading of cells], in Human Umbilical Vein Endothelial Cells (PMID 30381256)
- aristolochic acid I results in increased wound healing, spreading of cells, in Hep G2 Cells (PMID 39426658)
- NCK1 protein inhibits the reaction [aristolochic acid I inhibits the reaction [SLIT2 protein results in increased wound healing, spreading of cells]], in Human Umbilical Vein Endothelial Cells (PMID 30381256)
